Relations of Homo sapiens TPST2 in Comparative Toxicogenomics Database, through Pathway Commons
Pathway Commons computed the links between genes from records about chemicals. Many just mean that two genes share a chemical or a treatment in the cited papers.

TPST2 has its expression controlled by NOG [PMID 27188386].
TPST2 is affected by (-)-epigallocatechin 3-gallate [PMID 22079256]; 2-methylcholine [PMID 21179406]; N(alpha)-methyl-L-tryptophan [PMID 31054353]; Zinc deficiency [PMID 18593933]; aflatoxin B1 [PMID 27153756]; aristolochic acid A [PMID 33212167]; benzo[a]pyrene [PMID 27901495, 32234424]; cyclosporin A [PMID 25562108]; diuron [PMID 35967413]; dorsomorphin [PMID 27188386]; methylmercury chloride [PMID 23179753]; paracetamol [PMID 29067470, 33387578]; potassium chromate [PMID 22079256]; quercetin [PMID 21632981]; tamoxifen [PMID 14699072]; temozolomide [PMID 31758290]; tert-butyl hydroperoxide [PMID 15336504]; testosterone [PMID 33359661]; trichostatin A [PMID 26272509, 27188386]; urethane [PMID 28818685]; valproic acid [PMID 23179753, 23527032]; zoledronic acid [PMID 24714768].